UDPglucose:thiohydroximate S-beta-D-glucosyltransferase
KEGG reaction R03213

Equation
UDP-glucose + Phenylacetothiohydroximate <=> UDP + Desulfoglucotropeolin

Compounds
UDP (C00015, C9H14N2O12P2)
UDP-glucose (C00029, C15H24N2O17P2)
Benzyl-desulfoglucosinolate (C01069, C14H19NO6S)
Phenylacetothiohydroximate (C03719, C8H9NOS)

Substrate-product pairs
UDP / UDP-glucose (RC00005)
Benzyl-desulfoglucosinolate / Phenylacetothiohydroximate (RC00882)

Pathways
Glucosinolate biosynthesis (map00966)
Biosynthesis of secondary metabolites (map01110)
2-Oxocarboxylic acid metabolism (map01210)

Enzymes
N-hydroxythioamide S-beta-glucosyltransferase (EC 2.4.1.195)

Orthologs
N-hydroxythioamide S-beta-glucosyltransferase (UGT74B1, K11820): Arabidopsis UGT74B1

Cross-references
RHEA: 13760
